ATP2B4: innate immunity interactions
Curated in InnateDB. Organism: Homo sapiens.

- ADRB2 interacts with ATP2B4 (physical association). coimmunoprecipitation, epithelial cell, embryonic kidney cell line, PMID 23798571; affinity chromatography technology, PMID 23798571
- ERBB2IP physically interacts with ATP2B4 (physical interaction). peptide array, PMID 15123239; unspecified method, PMID 15123239
- NOS3 interacts with ATP2B4 (physical association). coimmunoprecipitation, endothelial cell, umbilical vein endothelial cell line, PMID 20211863